# THG1L
Organism: Homo sapiens

Complexes listed under this subunit:
1. THG1L x2 [PDB; PDB:7cv1, PDB:3otb, PDB:3otc, PDB:3otd, PDB:3ote]